Organism: Shigella flexneri serotype 5b (strain 8401)

Sub-pathway: CO(2) and formate from oxalate
Step 1 of 2: Formyl-CoA:oxalate CoA-transferase, gene frc (SFV_2433), UniProt Q0T2C3, EC 2.8.3.16
  formyl-CoA + oxalate = oxalyl-CoA + formate [RHEA:16545]
  Function: Involved in the catabolism of oxalate and in the adapatation to low pH via the induction of the oxalate-dependent acid tolerance response (ATR). Catalyzes the transfer of the CoA moiety from formyl-CoA to oxalate (By similarity).
  Evidence for the pathway: by sequence model

Pathway: oxalate degradation (metabolic intermediate degradation) in Shigella flexneri serotype 5b (strain 8401).
